Genetics

Organism: Bacillus subtilis 168
Source: SubtiWiki functional category

Parent categories: Information processing

Sub-categories: DNA condensation/ segregation; DNA replication; DNA replication/ based on similarity; DNA restriction/ modification; DNA repair/ recombination; DNA repair/ recombination/ based on similarity; Genetic competence; Genetics/ other/ based on similarity; Newly identified competence genes
